An enzyme

Reaction
- an N-methyl-L-amino acid + H2O + O2 = an L-amino acid + formaldehyde + H2O2

Reactions in KEGG
- N-Methyl-L-amino acid + H2O + Oxygen <=> L-Amino acid + Formaldehyde + Hydrogen peroxide (R01264)

Substrates
- N-methyl-L-amino acid; H2O; O2

Products
- L-amino acid; formaldehyde; H2O2

The enzyme described above: N-methyl-L-amino-acid oxidase
EC 1.5.3.2
Class: Oxidoreductases > Acting on the CH-NH group of donors > With oxygen as acceptor
Systematic name: N-methyl-L-amino-acid:oxygen oxidoreductase (demethylating)
Also called: N-methylamino acid oxidase; demethylase

Comment
- A flavoprotein.

History
- EC 1.5.3.2 created 1961

References
- Moritani M. Demethylase. IV. Kinetics and reaction mechanism. Hukuoka Acta Med 43:651-658 (1952)
- Moritani M. Demethylase. V. Specificity and its relation to amino acid oxidase. Hukuoka Acta Med 43:731-735 (1952)
- MORITANI M et al. Specificity of rabbit kidney demethylase. J Biol Chem 209:485-92 (1954) PMID:13192101
